Organism: Homo sapiens

Regulation collected from pathway and interaction resources:
FOXP3 (Forkhead box protein P3) regulates transcription of [this gene product] [HTRIdb; PMID 20554955]
Binding partners, no direction known: KNTC1 [DIP, HINT, HPRD; PMID 20462495, 35373361, 12686595]; ZW10 [HINT, HPRD, SPIKE; PMID 20462495, 35373361, 12686595, 17145710]

Intercellular roles and location: intracellular

Target: ZWILCH
Identifier: Q9H900
Protein name: Protein zwilch homolog